Reaction: (6R)-10-formyltetrahydrofolate + H2O = (6S)-5,6,7,8-tetrahydrofolate + H(+) + formate
Mass and charge balanced.

The same reaction in each source database:
- BiGG: Formate + H+ + 5,6,7,8-Tetrahydrofolate = 10-Formyltetrahydrofolate + H2O H2O
- KEGG: 10-Formyltetrahydrofolate + H2O <=> Formate + Tetrahydrofolate
- Rhea: (6R)-10-formyltetrahydrofolate + H2O = (6S)-5,6,7,8-tetrahydrofolate + formate + H(+)
- SABIO-RK: H2O + 10-Formyltetrahydrofolate = Formate + 5,6,7,8-Tetrahydrofolate
- ModelSEED: H2O + 10-Formyltetrahydrofolate = Formate + H+ + Tetrahydrofolate
- VMH: Water + 10-Formyltetrahydrofolate => h + 5,6,7,8-Tetrahydrofolate + Formate

Names: Formyltetrahydrofolate deformylase; 10-formyltetrahydrofolate amidohydrolase; 10-Formyltetrahydrofolate amidohydrolase; Formyl-FH(4) hydrolase; Formyltetrahydrofolate hydrolase; R00944; formyltetrahydrofolate deformylase; formyltetrahydrofolatedeformylase; rxn298_m; FORMYLTHFDEFORMYL-RXN.d
EC numbers: 3.5.1.10 (formyltetrahydrofolate deformylase)
Source identifiers: BiGG FTHFD, KEGG R00944, Rhea 19833, SABIO-RK 1259, ModelSEED rxn00691, ModelSEED rxn32191, ModelSEED rxn32194, VMH FTHFD
MetaNetX MNXR191095
